4-(5-benzo(1,3)dioxol-5-yl-4-pyridin-2-yl-1H-imidazol-2-yl)benzamide (part 49 of 119)
Homo sapiens, Comparative Toxicogenomics Database, MeSH C459179

- [NOG protein co-treated with trichostatin A co-treated with dorsomorphin co-treated with 4-(5-benzo(1,3)dioxol-5-yl-4-pyridin-2-yl-1H-imidazol-2-yl)benzamide] results in decreased expression of GUSBP4 mRNA (PMID 27188386)
- [NOG protein co-treated with Valproic Acid co-treated with dorsomorphin co-treated with 4-(5-benzo(1,3)dioxol-5-yl-4-pyridin-2-yl-1H-imidazol-2-yl)benzamide] results in decreased expression of GUSBP4 mRNA (PMID 27188386)
- [NOG protein co-treated with mercuric bromide co-treated with dorsomorphin co-treated with 4-(5-benzo(1,3)dioxol-5-yl-4-pyridin-2-yl-1H-imidazol-2-yl)benzamide] results in increased expression of GXYLT2 mRNA (PMID 27188386)
- [NOG protein co-treated with Phenylmercuric Acetate co-treated with dorsomorphin co-treated with 4-(5-benzo(1,3)dioxol-5-yl-4-pyridin-2-yl-1H-imidazol-2-yl)benzamide] results in increased expression of GXYLT2 mRNA (PMID 27188386)
- [NOG protein co-treated with trichostatin A co-treated with dorsomorphin co-treated with 4-(5-benzo(1,3)dioxol-5-yl-4-pyridin-2-yl-1H-imidazol-2-yl)benzamide] results in increased expression of GXYLT2 mRNA (PMID 27188386)
- [NOG protein co-treated with Valproic Acid co-treated with dorsomorphin co-treated with 4-(5-benzo(1,3)dioxol-5-yl-4-pyridin-2-yl-1H-imidazol-2-yl)benzamide] results in increased expression of GXYLT2 mRNA (PMID 27188386)
- [NOG protein co-treated with Phenylmercuric Acetate co-treated with dorsomorphin co-treated with 4-(5-benzo(1,3)dioxol-5-yl-4-pyridin-2-yl-1H-imidazol-2-yl)benzamide] results in increased expression of GYG1 mRNA (PMID 27188386)
- [NOG protein co-treated with Valproic Acid co-treated with dorsomorphin co-treated with 4-(5-benzo(1,3)dioxol-5-yl-4-pyridin-2-yl-1H-imidazol-2-yl)benzamide] results in increased expression of GYG1 mRNA (PMID 27188386)
- [NOG protein co-treated with trichostatin A co-treated with dorsomorphin co-treated with 4-(5-benzo(1,3)dioxol-5-yl-4-pyridin-2-yl-1H-imidazol-2-yl)benzamide] results in decreased expression of GYG2 mRNA (PMID 27188386)
- [NOG protein co-treated with Panobinostat co-treated with dorsomorphin co-treated with 4-(5-benzo(1,3)dioxol-5-yl-4-pyridin-2-yl-1H-imidazol-2-yl)benzamide] results in increased expression of GYPC mRNA (PMID 27188386)
- [NOG protein co-treated with Phenylmercuric Acetate co-treated with dorsomorphin co-treated with 4-(5-benzo(1,3)dioxol-5-yl-4-pyridin-2-yl-1H-imidazol-2-yl)benzamide] results in increased expression of GYPC mRNA (PMID 27188386)
- [NOG protein co-treated with trichostatin A co-treated with dorsomorphin co-treated with 4-(5-benzo(1,3)dioxol-5-yl-4-pyridin-2-yl-1H-imidazol-2-yl)benzamide] results in increased expression of GYPC mRNA (PMID 27188386)
- [NOG protein co-treated with Valproic Acid co-treated with dorsomorphin co-treated with 4-(5-benzo(1,3)dioxol-5-yl-4-pyridin-2-yl-1H-imidazol-2-yl)benzamide] results in increased expression of GYPC mRNA (PMID 27188386)
- [NOG protein co-treated with Vorinostat co-treated with dorsomorphin co-treated with 4-(5-benzo(1,3)dioxol-5-yl-4-pyridin-2-yl-1H-imidazol-2-yl)benzamide] results in increased expression of GYPC mRNA (PMID 27188386)
- [NOG protein co-treated with Phenylmercuric Acetate co-treated with dorsomorphin co-treated with 4-(5-benzo(1,3)dioxol-5-yl-4-pyridin-2-yl-1H-imidazol-2-yl)benzamide] results in decreased expression of H1-0 mRNA (PMID 27188386)
- [NOG protein co-treated with trichostatin A co-treated with dorsomorphin co-treated with 4-(5-benzo(1,3)dioxol-5-yl-4-pyridin-2-yl-1H-imidazol-2-yl)benzamide] results in decreased expression of H1-2 mRNA (PMID 27188386)
- [NOG protein co-treated with Phenylmercuric Acetate co-treated with dorsomorphin co-treated with 4-(5-benzo(1,3)dioxol-5-yl-4-pyridin-2-yl-1H-imidazol-2-yl)benzamide] results in decreased expression of H1-3 mRNA (PMID 27188386)
- [NOG protein co-treated with trichostatin A co-treated with dorsomorphin co-treated with 4-(5-benzo(1,3)dioxol-5-yl-4-pyridin-2-yl-1H-imidazol-2-yl)benzamide] results in decreased expression of H1-4 mRNA (PMID 27188386)
- [NOG protein co-treated with Valproic Acid co-treated with dorsomorphin co-treated with 4-(5-benzo(1,3)dioxol-5-yl-4-pyridin-2-yl-1H-imidazol-2-yl)benzamide] results in increased expression of H2AC17 mRNA (PMID 27188386)
- [NOG protein co-treated with belinostat co-treated with dorsomorphin co-treated with 4-(5-benzo(1,3)dioxol-5-yl-4-pyridin-2-yl-1H-imidazol-2-yl)benzamide] results in decreased expression of H2AC6 mRNA (PMID 27188386)
- [NOG protein co-treated with entinostat co-treated with dorsomorphin co-treated with 4-(5-benzo(1,3)dioxol-5-yl-4-pyridin-2-yl-1H-imidazol-2-yl)benzamide] results in decreased expression of H2AC6 mRNA (PMID 27188386)
- [NOG protein co-treated with mercuric bromide co-treated with dorsomorphin co-treated with 4-(5-benzo(1,3)dioxol-5-yl-4-pyridin-2-yl-1H-imidazol-2-yl)benzamide] results in decreased expression of H2AC6 mRNA (PMID 27188386)
- [NOG protein co-treated with Phenylmercuric Acetate co-treated with dorsomorphin co-treated with 4-(5-benzo(1,3)dioxol-5-yl-4-pyridin-2-yl-1H-imidazol-2-yl)benzamide] results in decreased expression of H2AC6 mRNA (PMID 27188386)
- [NOG protein co-treated with trichostatin A co-treated with dorsomorphin co-treated with 4-(5-benzo(1,3)dioxol-5-yl-4-pyridin-2-yl-1H-imidazol-2-yl)benzamide] results in decreased expression of H2AC6 mRNA (PMID 27188386)
- [NOG protein co-treated with Valproic Acid co-treated with dorsomorphin co-treated with 4-(5-benzo(1,3)dioxol-5-yl-4-pyridin-2-yl-1H-imidazol-2-yl)benzamide] results in decreased expression of H2AC6 mRNA (PMID 27188386)
- [NOG protein co-treated with Valproic Acid co-treated with dorsomorphin co-treated with 4-(5-benzo(1,3)dioxol-5-yl-4-pyridin-2-yl-1H-imidazol-2-yl)benzamide] results in increased expression of H2AJ mRNA (PMID 27188386)
- 4-(5-benzo(1,3)dioxol-5-yl-4-pyridin-2-yl-1H-imidazol-2-yl)benzamide inhibits the reaction [[Cadmium Chloride results in increased abundance of Cadmium] which results in increased expression of H2AX protein] (PMID 30804470)
- [NOG protein co-treated with belinostat co-treated with dorsomorphin co-treated with 4-(5-benzo(1,3)dioxol-5-yl-4-pyridin-2-yl-1H-imidazol-2-yl)benzamide] results in decreased expression of H2BC12 mRNA (PMID 27188386)
- [NOG protein co-treated with entinostat co-treated with dorsomorphin co-treated with 4-(5-benzo(1,3)dioxol-5-yl-4-pyridin-2-yl-1H-imidazol-2-yl)benzamide] results in decreased expression of H2BC12 mRNA (PMID 27188386)
- [NOG protein co-treated with Panobinostat co-treated with dorsomorphin co-treated with 4-(5-benzo(1,3)dioxol-5-yl-4-pyridin-2-yl-1H-imidazol-2-yl)benzamide] results in decreased expression of H2BC12 mRNA (PMID 27188386)
- [NOG protein co-treated with trichostatin A co-treated with dorsomorphin co-treated with 4-(5-benzo(1,3)dioxol-5-yl-4-pyridin-2-yl-1H-imidazol-2-yl)benzamide] results in decreased expression of H2BC12 mRNA (PMID 27188386)
- [NOG protein co-treated with Valproic Acid co-treated with dorsomorphin co-treated with 4-(5-benzo(1,3)dioxol-5-yl-4-pyridin-2-yl-1H-imidazol-2-yl)benzamide] results in decreased expression of H2BC12 mRNA (PMID 27188386)
- [NOG protein co-treated with trichostatin A co-treated with dorsomorphin co-treated with 4-(5-benzo(1,3)dioxol-5-yl-4-pyridin-2-yl-1H-imidazol-2-yl)benzamide] results in decreased expression of H2BC12L mRNA (PMID 27188386)
- [NOG protein co-treated with entinostat co-treated with dorsomorphin co-treated with 4-(5-benzo(1,3)dioxol-5-yl-4-pyridin-2-yl-1H-imidazol-2-yl)benzamide] results in decreased expression of H2BC21 mRNA (PMID 27188386)
- [NOG protein co-treated with mercuric bromide co-treated with dorsomorphin co-treated with 4-(5-benzo(1,3)dioxol-5-yl-4-pyridin-2-yl-1H-imidazol-2-yl)benzamide] results in decreased expression of H2BC21 mRNA (PMID 27188386)
- [NOG protein co-treated with p-Chloromercuribenzoic Acid co-treated with dorsomorphin co-treated with 4-(5-benzo(1,3)dioxol-5-yl-4-pyridin-2-yl-1H-imidazol-2-yl)benzamide] results in decreased expression of H2BC21 mRNA (PMID 27188386)
- [NOG protein co-treated with Phenylmercuric Acetate co-treated with dorsomorphin co-treated with 4-(5-benzo(1,3)dioxol-5-yl-4-pyridin-2-yl-1H-imidazol-2-yl)benzamide] results in decreased expression of H2BC21 mRNA (PMID 27188386)
- [NOG protein co-treated with Valproic Acid co-treated with dorsomorphin co-treated with 4-(5-benzo(1,3)dioxol-5-yl-4-pyridin-2-yl-1H-imidazol-2-yl)benzamide] results in decreased expression of H2BC21 mRNA (PMID 27188386)
- [NOG protein co-treated with belinostat co-treated with dorsomorphin co-treated with 4-(5-benzo(1,3)dioxol-5-yl-4-pyridin-2-yl-1H-imidazol-2-yl)benzamide] results in decreased expression of H2BC5 mRNA (PMID 27188386)
- [NOG protein co-treated with entinostat co-treated with dorsomorphin co-treated with 4-(5-benzo(1,3)dioxol-5-yl-4-pyridin-2-yl-1H-imidazol-2-yl)benzamide] results in decreased expression of H2BC5 mRNA (PMID 27188386)
- [NOG protein co-treated with mercuric bromide co-treated with dorsomorphin co-treated with 4-(5-benzo(1,3)dioxol-5-yl-4-pyridin-2-yl-1H-imidazol-2-yl)benzamide] results in decreased expression of H2BC5 mRNA (PMID 27188386)
- [NOG protein co-treated with p-Chloromercuribenzoic Acid co-treated with dorsomorphin co-treated with 4-(5-benzo(1,3)dioxol-5-yl-4-pyridin-2-yl-1H-imidazol-2-yl)benzamide] results in decreased expression of H2BC5 mRNA (PMID 27188386)
- [NOG protein co-treated with trichostatin A co-treated with dorsomorphin co-treated with 4-(5-benzo(1,3)dioxol-5-yl-4-pyridin-2-yl-1H-imidazol-2-yl)benzamide] results in decreased expression of H2BC5 mRNA (PMID 27188386)
- [NOG protein co-treated with entinostat co-treated with dorsomorphin co-treated with 4-(5-benzo(1,3)dioxol-5-yl-4-pyridin-2-yl-1H-imidazol-2-yl)benzamide] results in decreased expression of H2BW4P mRNA (PMID 27188386)
- [NOG protein co-treated with Panobinostat co-treated with dorsomorphin co-treated with 4-(5-benzo(1,3)dioxol-5-yl-4-pyridin-2-yl-1H-imidazol-2-yl)benzamide] results in decreased expression of H2BW4P mRNA (PMID 27188386)
- [NOG protein co-treated with Phenylmercuric Acetate co-treated with dorsomorphin co-treated with 4-(5-benzo(1,3)dioxol-5-yl-4-pyridin-2-yl-1H-imidazol-2-yl)benzamide] results in decreased expression of H2BW4P mRNA (PMID 27188386)
- [NOG protein co-treated with trichostatin A co-treated with dorsomorphin co-treated with 4-(5-benzo(1,3)dioxol-5-yl-4-pyridin-2-yl-1H-imidazol-2-yl)benzamide] results in decreased expression of H2BW4P mRNA (PMID 27188386)
- [NOG protein co-treated with Valproic Acid co-treated with dorsomorphin co-treated with 4-(5-benzo(1,3)dioxol-5-yl-4-pyridin-2-yl-1H-imidazol-2-yl)benzamide] results in decreased expression of H2BW4P mRNA (PMID 27188386)
- [NOG protein co-treated with trichostatin A co-treated with dorsomorphin co-treated with 4-(5-benzo(1,3)dioxol-5-yl-4-pyridin-2-yl-1H-imidazol-2-yl)benzamide] results in decreased expression of H3-3B mRNA (PMID 27188386)
- [NOG protein co-treated with p-Chloromercuribenzoic Acid co-treated with dorsomorphin co-treated with 4-(5-benzo(1,3)dioxol-5-yl-4-pyridin-2-yl-1H-imidazol-2-yl)benzamide] results in decreased expression of H3C10 mRNA (PMID 27188386)
- [NOG protein co-treated with Valproic Acid co-treated with dorsomorphin co-treated with 4-(5-benzo(1,3)dioxol-5-yl-4-pyridin-2-yl-1H-imidazol-2-yl)benzamide] results in increased expression of H3C10 mRNA (PMID 27188386)
- [NOG protein co-treated with Valproic Acid co-treated with dorsomorphin co-treated with 4-(5-benzo(1,3)dioxol-5-yl-4-pyridin-2-yl-1H-imidazol-2-yl)benzamide] results in decreased expression of H3C6 mRNA (PMID 27188386)
- [NOG protein co-treated with Phenylmercuric Acetate co-treated with dorsomorphin co-treated with 4-(5-benzo(1,3)dioxol-5-yl-4-pyridin-2-yl-1H-imidazol-2-yl)benzamide] results in decreased expression of H4C11 mRNA (PMID 27188386)
- [NOG protein co-treated with entinostat co-treated with dorsomorphin co-treated with 4-(5-benzo(1,3)dioxol-5-yl-4-pyridin-2-yl-1H-imidazol-2-yl)benzamide] results in increased expression of HACD1 mRNA (PMID 27188386)
- [NOG protein co-treated with mercuric bromide co-treated with dorsomorphin co-treated with 4-(5-benzo(1,3)dioxol-5-yl-4-pyridin-2-yl-1H-imidazol-2-yl)benzamide] results in increased expression of HACD1 mRNA (PMID 27188386)
- [NOG protein co-treated with methylmercuric chloride co-treated with dorsomorphin co-treated with 4-(5-benzo(1,3)dioxol-5-yl-4-pyridin-2-yl-1H-imidazol-2-yl)benzamide] results in increased expression of HACD1 mRNA (PMID 27188386)
- [NOG protein co-treated with Panobinostat co-treated with dorsomorphin co-treated with 4-(5-benzo(1,3)dioxol-5-yl-4-pyridin-2-yl-1H-imidazol-2-yl)benzamide] results in increased expression of HACD1 mRNA (PMID 27188386)
- [NOG protein co-treated with p-Chloromercuribenzoic Acid co-treated with dorsomorphin co-treated with 4-(5-benzo(1,3)dioxol-5-yl-4-pyridin-2-yl-1H-imidazol-2-yl)benzamide] results in increased expression of HACD1 mRNA (PMID 27188386)
- [NOG protein co-treated with Phenylmercuric Acetate co-treated with dorsomorphin co-treated with 4-(5-benzo(1,3)dioxol-5-yl-4-pyridin-2-yl-1H-imidazol-2-yl)benzamide] results in increased expression of HACD1 mRNA (PMID 27188386)
- [NOG protein co-treated with trichostatin A co-treated with dorsomorphin co-treated with 4-(5-benzo(1,3)dioxol-5-yl-4-pyridin-2-yl-1H-imidazol-2-yl)benzamide] results in increased expression of HACD1 mRNA (PMID 27188386)
- [NOG protein co-treated with Valproic Acid co-treated with dorsomorphin co-treated with 4-(5-benzo(1,3)dioxol-5-yl-4-pyridin-2-yl-1H-imidazol-2-yl)benzamide] results in increased expression of HACD1 mRNA (PMID 27188386)
- [NOG protein co-treated with Vorinostat co-treated with dorsomorphin co-treated with 4-(5-benzo(1,3)dioxol-5-yl-4-pyridin-2-yl-1H-imidazol-2-yl)benzamide] results in increased expression of HACD1 mRNA (PMID 27188386)
- [NOG protein co-treated with Phenylmercuric Acetate co-treated with dorsomorphin co-treated with 4-(5-benzo(1,3)dioxol-5-yl-4-pyridin-2-yl-1H-imidazol-2-yl)benzamide] results in increased expression of HACD4 mRNA (PMID 27188386)
- [NOG protein co-treated with trichostatin A co-treated with dorsomorphin co-treated with 4-(5-benzo(1,3)dioxol-5-yl-4-pyridin-2-yl-1H-imidazol-2-yl)benzamide] results in increased expression of HACD4 mRNA (PMID 27188386)
- [NOG protein co-treated with Valproic Acid co-treated with dorsomorphin co-treated with 4-(5-benzo(1,3)dioxol-5-yl-4-pyridin-2-yl-1H-imidazol-2-yl)benzamide] results in increased expression of HACD4 mRNA (PMID 27188386)
- [NOG protein co-treated with Valproic Acid co-treated with dorsomorphin co-treated with 4-(5-benzo(1,3)dioxol-5-yl-4-pyridin-2-yl-1H-imidazol-2-yl)benzamide] results in increased expression of HADH mRNA (PMID 27188386)
- [NOG protein co-treated with entinostat co-treated with dorsomorphin co-treated with 4-(5-benzo(1,3)dioxol-5-yl-4-pyridin-2-yl-1H-imidazol-2-yl)benzamide] results in increased expression of HAND1 mRNA (PMID 27188386)
- [NOG protein co-treated with mercuric bromide co-treated with dorsomorphin co-treated with 4-(5-benzo(1,3)dioxol-5-yl-4-pyridin-2-yl-1H-imidazol-2-yl)benzamide] results in increased expression of HAND1 mRNA (PMID 27188386)
- [NOG protein co-treated with Panobinostat co-treated with dorsomorphin co-treated with 4-(5-benzo(1,3)dioxol-5-yl-4-pyridin-2-yl-1H-imidazol-2-yl)benzamide] results in increased expression of HAND1 mRNA (PMID 27188386)
- [NOG protein co-treated with Phenylmercuric Acetate co-treated with dorsomorphin co-treated with 4-(5-benzo(1,3)dioxol-5-yl-4-pyridin-2-yl-1H-imidazol-2-yl)benzamide] results in increased expression of HAND1 mRNA (PMID 27188386)
- [NOG protein co-treated with Valproic Acid co-treated with dorsomorphin co-treated with 4-(5-benzo(1,3)dioxol-5-yl-4-pyridin-2-yl-1H-imidazol-2-yl)benzamide] results in increased expression of HAND1 mRNA (PMID 27188386)
- [NOG protein co-treated with belinostat co-treated with dorsomorphin co-treated with 4-(5-benzo(1,3)dioxol-5-yl-4-pyridin-2-yl-1H-imidazol-2-yl)benzamide] results in increased expression of HAPLN1 mRNA (PMID 27188386)
- [NOG protein co-treated with mercuric bromide co-treated with dorsomorphin co-treated with 4-(5-benzo(1,3)dioxol-5-yl-4-pyridin-2-yl-1H-imidazol-2-yl)benzamide] results in increased expression of HAPLN1 mRNA (PMID 27188386)
- [NOG protein co-treated with Panobinostat co-treated with dorsomorphin co-treated with 4-(5-benzo(1,3)dioxol-5-yl-4-pyridin-2-yl-1H-imidazol-2-yl)benzamide] results in increased expression of HAPLN1 mRNA (PMID 27188386)
- [NOG protein co-treated with p-Chloromercuribenzoic Acid co-treated with dorsomorphin co-treated with 4-(5-benzo(1,3)dioxol-5-yl-4-pyridin-2-yl-1H-imidazol-2-yl)benzamide] results in increased expression of HAPLN1 mRNA (PMID 27188386)
- [NOG protein co-treated with Phenylmercuric Acetate co-treated with dorsomorphin co-treated with 4-(5-benzo(1,3)dioxol-5-yl-4-pyridin-2-yl-1H-imidazol-2-yl)benzamide] results in increased expression of HAPLN1 mRNA (PMID 27188386)
- [NOG protein co-treated with trichostatin A co-treated with dorsomorphin co-treated with 4-(5-benzo(1,3)dioxol-5-yl-4-pyridin-2-yl-1H-imidazol-2-yl)benzamide] results in increased expression of HAPLN1 mRNA (PMID 27188386)
- [NOG protein co-treated with Valproic Acid co-treated with dorsomorphin co-treated with 4-(5-benzo(1,3)dioxol-5-yl-4-pyridin-2-yl-1H-imidazol-2-yl)benzamide] results in increased expression of HAPLN1 mRNA (PMID 27188386)
- [NOG protein co-treated with Vorinostat co-treated with dorsomorphin co-treated with 4-(5-benzo(1,3)dioxol-5-yl-4-pyridin-2-yl-1H-imidazol-2-yl)benzamide] results in increased expression of HAPLN1 mRNA (PMID 27188386)
- [NOG protein co-treated with Phenylmercuric Acetate co-treated with dorsomorphin co-treated with 4-(5-benzo(1,3)dioxol-5-yl-4-pyridin-2-yl-1H-imidazol-2-yl)benzamide] results in decreased expression of HAPLN4 mRNA (PMID 27188386)
- [NOG protein co-treated with methylmercuric chloride co-treated with dorsomorphin co-treated with 4-(5-benzo(1,3)dioxol-5-yl-4-pyridin-2-yl-1H-imidazol-2-yl)benzamide] results in increased expression of HAPSTR1 mRNA (PMID 27188386)
- [NOG protein co-treated with Panobinostat co-treated with dorsomorphin co-treated with 4-(5-benzo(1,3)dioxol-5-yl-4-pyridin-2-yl-1H-imidazol-2-yl)benzamide] results in increased expression of HAS2 mRNA (PMID 27188386)
- [NOG protein co-treated with trichostatin A co-treated with dorsomorphin co-treated with 4-(5-benzo(1,3)dioxol-5-yl-4-pyridin-2-yl-1H-imidazol-2-yl)benzamide] results in increased expression of HAS2 mRNA (PMID 27188386)
- [NOG protein co-treated with Valproic Acid co-treated with dorsomorphin co-treated with 4-(5-benzo(1,3)dioxol-5-yl-4-pyridin-2-yl-1H-imidazol-2-yl)benzamide] results in increased expression of HAS2 mRNA (PMID 27188386)
- [NOG protein co-treated with Vorinostat co-treated with dorsomorphin co-treated with 4-(5-benzo(1,3)dioxol-5-yl-4-pyridin-2-yl-1H-imidazol-2-yl)benzamide] results in increased expression of HAS2 mRNA (PMID 27188386)
- [NOG protein co-treated with entinostat co-treated with dorsomorphin co-treated with 4-(5-benzo(1,3)dioxol-5-yl-4-pyridin-2-yl-1H-imidazol-2-yl)benzamide] results in increased expression of HAS3 mRNA (PMID 27188386)
- [NOG protein co-treated with Phenylmercuric Acetate co-treated with dorsomorphin co-treated with 4-(5-benzo(1,3)dioxol-5-yl-4-pyridin-2-yl-1H-imidazol-2-yl)benzamide] results in decreased expression of HAUS4 mRNA (PMID 27188386)
- [NOG protein co-treated with Phenylmercuric Acetate co-treated with dorsomorphin co-treated with 4-(5-benzo(1,3)dioxol-5-yl-4-pyridin-2-yl-1H-imidazol-2-yl)benzamide] results in decreased expression of HAUS6 mRNA (PMID 27188386)
- [NOG protein co-treated with trichostatin A co-treated with dorsomorphin co-treated with 4-(5-benzo(1,3)dioxol-5-yl-4-pyridin-2-yl-1H-imidazol-2-yl)benzamide] results in decreased expression of HAUS6 mRNA (PMID 27188386)
- [NOG protein co-treated with Phenylmercuric Acetate co-treated with dorsomorphin co-treated with 4-(5-benzo(1,3)dioxol-5-yl-4-pyridin-2-yl-1H-imidazol-2-yl)benzamide] results in increased expression of HBEGF mRNA (PMID 27188386)
- [NOG protein co-treated with Valproic Acid co-treated with dorsomorphin co-treated with 4-(5-benzo(1,3)dioxol-5-yl-4-pyridin-2-yl-1H-imidazol-2-yl)benzamide] results in increased expression of HCFC1R1 mRNA (PMID 27188386)
- [NOG protein co-treated with Valproic Acid co-treated with dorsomorphin co-treated with 4-(5-benzo(1,3)dioxol-5-yl-4-pyridin-2-yl-1H-imidazol-2-yl)benzamide] results in increased expression of HCFC2 mRNA (PMID 27188386)
- [NOG protein co-treated with mercuric bromide co-treated with dorsomorphin co-treated with 4-(5-benzo(1,3)dioxol-5-yl-4-pyridin-2-yl-1H-imidazol-2-yl)benzamide] results in decreased expression of HCG11 mRNA (PMID 27188386)
- [NOG protein co-treated with Phenylmercuric Acetate co-treated with dorsomorphin co-treated with 4-(5-benzo(1,3)dioxol-5-yl-4-pyridin-2-yl-1H-imidazol-2-yl)benzamide] results in decreased expression of HCG11 mRNA (PMID 27188386)
- [NOG protein co-treated with Valproic Acid co-treated with dorsomorphin co-treated with 4-(5-benzo(1,3)dioxol-5-yl-4-pyridin-2-yl-1H-imidazol-2-yl)benzamide] results in decreased expression of HCG11 mRNA (PMID 27188386)
- [NOG protein co-treated with entinostat co-treated with dorsomorphin co-treated with 4-(5-benzo(1,3)dioxol-5-yl-4-pyridin-2-yl-1H-imidazol-2-yl)benzamide] results in increased expression of HCK mRNA (PMID 27188386)
- [NOG protein co-treated with Panobinostat co-treated with dorsomorphin co-treated with 4-(5-benzo(1,3)dioxol-5-yl-4-pyridin-2-yl-1H-imidazol-2-yl)benzamide] results in increased expression of HCK mRNA (PMID 27188386)
- [NOG protein co-treated with Valproic Acid co-treated with dorsomorphin co-treated with 4-(5-benzo(1,3)dioxol-5-yl-4-pyridin-2-yl-1H-imidazol-2-yl)benzamide] results in increased expression of HCK mRNA (PMID 27188386)
- [NOG protein co-treated with entinostat co-treated with dorsomorphin co-treated with 4-(5-benzo(1,3)dioxol-5-yl-4-pyridin-2-yl-1H-imidazol-2-yl)benzamide] results in increased expression of HCN4 mRNA (PMID 27188386)
- [NOG protein co-treated with entinostat co-treated with dorsomorphin co-treated with 4-(5-benzo(1,3)dioxol-5-yl-4-pyridin-2-yl-1H-imidazol-2-yl)benzamide] results in increased expression of HCP5 mRNA (PMID 27188386)
- [NOG protein co-treated with Phenylmercuric Acetate co-treated with dorsomorphin co-treated with 4-(5-benzo(1,3)dioxol-5-yl-4-pyridin-2-yl-1H-imidazol-2-yl)benzamide] results in decreased expression of HCP5 mRNA (PMID 27188386)
- [NOG protein co-treated with Phenylmercuric Acetate co-treated with dorsomorphin co-treated with 4-(5-benzo(1,3)dioxol-5-yl-4-pyridin-2-yl-1H-imidazol-2-yl)benzamide] results in decreased expression of HDAC4 mRNA (PMID 27188386)
- [NOG protein co-treated with trichostatin A co-treated with dorsomorphin co-treated with 4-(5-benzo(1,3)dioxol-5-yl-4-pyridin-2-yl-1H-imidazol-2-yl)benzamide] results in decreased expression of HDAC4 mRNA (PMID 27188386)
- [NOG protein co-treated with Valproic Acid co-treated with dorsomorphin co-treated with 4-(5-benzo(1,3)dioxol-5-yl-4-pyridin-2-yl-1H-imidazol-2-yl)benzamide] results in decreased expression of HDAC4 mRNA (PMID 27188386)
- [NOG protein co-treated with Phenylmercuric Acetate co-treated with dorsomorphin co-treated with 4-(5-benzo(1,3)dioxol-5-yl-4-pyridin-2-yl-1H-imidazol-2-yl)benzamide] results in decreased expression of HDAC5 mRNA (PMID 27188386)
- [NOG protein co-treated with Valproic Acid co-treated with dorsomorphin co-treated with 4-(5-benzo(1,3)dioxol-5-yl-4-pyridin-2-yl-1H-imidazol-2-yl)benzamide] results in decreased expression of HDAC5 mRNA (PMID 27188386)
- [NOG protein co-treated with Valproic Acid co-treated with dorsomorphin co-treated with 4-(5-benzo(1,3)dioxol-5-yl-4-pyridin-2-yl-1H-imidazol-2-yl)benzamide] results in decreased expression of HDAC6 mRNA (PMID 27188386)
- [NOG protein co-treated with Panobinostat co-treated with dorsomorphin co-treated with 4-(5-benzo(1,3)dioxol-5-yl-4-pyridin-2-yl-1H-imidazol-2-yl)benzamide] results in increased expression of HDAC8 mRNA (PMID 27188386)
- [NOG protein co-treated with Valproic Acid co-treated with dorsomorphin co-treated with 4-(5-benzo(1,3)dioxol-5-yl-4-pyridin-2-yl-1H-imidazol-2-yl)benzamide] results in increased expression of HDAC8 mRNA (PMID 27188386)
- [NOG protein co-treated with entinostat co-treated with dorsomorphin co-treated with 4-(5-benzo(1,3)dioxol-5-yl-4-pyridin-2-yl-1H-imidazol-2-yl)benzamide] results in decreased expression of HDAC9 mRNA (PMID 27188386)
- [NOG protein co-treated with trichostatin A co-treated with dorsomorphin co-treated with 4-(5-benzo(1,3)dioxol-5-yl-4-pyridin-2-yl-1H-imidazol-2-yl)benzamide] results in decreased expression of HDAC9 mRNA (PMID 27188386)
- [NOG protein co-treated with Valproic Acid co-treated with dorsomorphin co-treated with 4-(5-benzo(1,3)dioxol-5-yl-4-pyridin-2-yl-1H-imidazol-2-yl)benzamide] results in decreased expression of HDAC9 mRNA (PMID 27188386)
- [NOG protein co-treated with Vorinostat co-treated with dorsomorphin co-treated with 4-(5-benzo(1,3)dioxol-5-yl-4-pyridin-2-yl-1H-imidazol-2-yl)benzamide] results in decreased expression of HDAC9 mRNA (PMID 27188386)
- [NOG protein co-treated with Vorinostat co-treated with dorsomorphin co-treated with 4-(5-benzo(1,3)dioxol-5-yl-4-pyridin-2-yl-1H-imidazol-2-yl)benzamide] results in increased expression of HDC mRNA (PMID 27188386)
- [NOG protein co-treated with Valproic Acid co-treated with dorsomorphin co-treated with 4-(5-benzo(1,3)dioxol-5-yl-4-pyridin-2-yl-1H-imidazol-2-yl)benzamide] results in increased expression of HDDC2 mRNA (PMID 27188386)
- [NOG protein co-treated with Valproic Acid co-treated with dorsomorphin co-treated with 4-(5-benzo(1,3)dioxol-5-yl-4-pyridin-2-yl-1H-imidazol-2-yl)benzamide] results in decreased expression of HDGFL3 mRNA (PMID 27188386)
- [NOG protein co-treated with Phenylmercuric Acetate co-treated with dorsomorphin co-treated with 4-(5-benzo(1,3)dioxol-5-yl-4-pyridin-2-yl-1H-imidazol-2-yl)benzamide] results in decreased expression of HDHD2 mRNA (PMID 27188386)
- [NOG protein co-treated with Valproic Acid co-treated with dorsomorphin co-treated with 4-(5-benzo(1,3)dioxol-5-yl-4-pyridin-2-yl-1H-imidazol-2-yl)benzamide] results in decreased expression of HDHD2 mRNA (PMID 27188386)
- [NOG protein co-treated with mercuric bromide co-treated with dorsomorphin co-treated with 4-(5-benzo(1,3)dioxol-5-yl-4-pyridin-2-yl-1H-imidazol-2-yl)benzamide] results in decreased expression of HDLBP mRNA (PMID 27188386)
- [NOG protein co-treated with Valproic Acid co-treated with dorsomorphin co-treated with 4-(5-benzo(1,3)dioxol-5-yl-4-pyridin-2-yl-1H-imidazol-2-yl)benzamide] results in decreased expression of HDLBP mRNA (PMID 27188386)
- [NOG protein co-treated with Vorinostat co-treated with dorsomorphin co-treated with 4-(5-benzo(1,3)dioxol-5-yl-4-pyridin-2-yl-1H-imidazol-2-yl)benzamide] results in decreased expression of HDLBP mRNA (PMID 27188386)
- [NOG protein co-treated with trichostatin A co-treated with dorsomorphin co-treated with 4-(5-benzo(1,3)dioxol-5-yl-4-pyridin-2-yl-1H-imidazol-2-yl)benzamide] results in decreased expression of HEATR1 mRNA (PMID 27188386)
- [NOG protein co-treated with Valproic Acid co-treated with dorsomorphin co-treated with 4-(5-benzo(1,3)dioxol-5-yl-4-pyridin-2-yl-1H-imidazol-2-yl)benzamide] results in increased expression of HEATR3 mRNA (PMID 27188386)
- [NOG protein co-treated with Valproic Acid co-treated with dorsomorphin co-treated with 4-(5-benzo(1,3)dioxol-5-yl-4-pyridin-2-yl-1H-imidazol-2-yl)benzamide] results in increased expression of HEBP1 mRNA (PMID 27188386)
- [NOG protein co-treated with trichostatin A co-treated with dorsomorphin co-treated with 4-(5-benzo(1,3)dioxol-5-yl-4-pyridin-2-yl-1H-imidazol-2-yl)benzamide] results in decreased expression of HECTD1 mRNA (PMID 27188386)
- [NOG protein co-treated with Phenylmercuric Acetate co-treated with dorsomorphin co-treated with 4-(5-benzo(1,3)dioxol-5-yl-4-pyridin-2-yl-1H-imidazol-2-yl)benzamide] results in decreased expression of HECW2 mRNA (PMID 27188386)
- [NOG protein co-treated with belinostat co-treated with dorsomorphin co-treated with 4-(5-benzo(1,3)dioxol-5-yl-4-pyridin-2-yl-1H-imidazol-2-yl)benzamide] results in decreased expression of HEG1 mRNA (PMID 27188386)
- [NOG protein co-treated with entinostat co-treated with dorsomorphin co-treated with 4-(5-benzo(1,3)dioxol-5-yl-4-pyridin-2-yl-1H-imidazol-2-yl)benzamide] results in decreased expression of HEG1 mRNA (PMID 27188386)
- [NOG protein co-treated with Panobinostat co-treated with dorsomorphin co-treated with 4-(5-benzo(1,3)dioxol-5-yl-4-pyridin-2-yl-1H-imidazol-2-yl)benzamide] results in decreased expression of HEG1 mRNA (PMID 27188386)
- [NOG protein co-treated with p-Chloromercuribenzoic Acid co-treated with dorsomorphin co-treated with 4-(5-benzo(1,3)dioxol-5-yl-4-pyridin-2-yl-1H-imidazol-2-yl)benzamide] results in decreased expression of HEG1 mRNA (PMID 27188386)
- [NOG protein co-treated with Phenylmercuric Acetate co-treated with dorsomorphin co-treated with 4-(5-benzo(1,3)dioxol-5-yl-4-pyridin-2-yl-1H-imidazol-2-yl)benzamide] results in increased expression of HEG1 mRNA (PMID 27188386)
- [NOG protein co-treated with Valproic Acid co-treated with dorsomorphin co-treated with 4-(5-benzo(1,3)dioxol-5-yl-4-pyridin-2-yl-1H-imidazol-2-yl)benzamide] results in increased expression of HELQ mRNA (PMID 27188386)
- [NOG protein co-treated with Valproic Acid co-treated with dorsomorphin co-treated with 4-(5-benzo(1,3)dioxol-5-yl-4-pyridin-2-yl-1H-imidazol-2-yl)benzamide] results in decreased expression of HEMK2 mRNA (PMID 27188386)
